Glycolysis / Gluconeogenesis; rn00710 Carbon fixation in photosynthetic organisms; rn01100 Metabolic pathways; rn01110 Biosynthesis of secondary metabolites; rn01120 Microbial metabolism in diverse environments; rn01200 Carbon metabolism; rn01230 Biosynthesis of amino acids in Acinetobacter baumannii ATCC 19606 = CIP 70.34 = JCM 6841
Subsystem of Curated model of A. baumannii ATCC 19606 (BioModels MODEL2406250008), a genome-scale metabolic model of Acinetobacter baumannii ATCC 19606 = CIP 70.34 = JCM 6841. It holds 2 reactions and 3 genes.

- D-Glyceraldehyde 3-phosphate + Orthophosphate + NAD+ <-> NADH + 3-Phospho-D-glyceroyl phosphate + H+ in the cytoplasm. D-glyceraldehyde-3-phosphate:NAD+ oxidoreductase (phosphorylating) (EC 1.2.1.12, 1.2.1.59), encoded by PROKKA_02069 or PROKKA_03429.
- 3-Phospho-D-glyceroyl phosphate + ADP <-> 3-Phospho-D-glycerate + ATP in the cytoplasm. ATP:3-phospho-D-glycerate 1-phosphotransferase (EC 2.7.2.3), encoded by PROKKA_03114.

Genes: PROKKA_02069, PROKKA_03429, PROKKA_03114